A lipid-related gene of Rattus norvegicus (LIPID MAPS Proteome Database).

EC Number: 2.7.1.107
Summary: catalyzes the conversion of diacylglycerol to phosphatidic acid [RGD, Feb 2006]
Catalytic Activity: ATP + 1,2-diacyl-sn-glycerol = ADP + 1,2- diacyl-sn-glycerol 3-phosphate.
Function: Displays a strong preference for 1,2-diacylglycerols over 1,3-diacylglycerols, but lacks substrate specificity among molecular species of long chain diacylglycerols. Regulates RASGRP1 activity (By similarity)
Similarity: Belongs to the eukaryotic diacylglycerol kinase family
Similarity: Contains 1 DAGKc domain. {ECO:0000255 PROSITE- ProRule:PRU00783}.
Similarity: Contains 2 ANK repeats. {ECO:0000255 PROSITE- ProRule:PRU00023}.
Similarity: Contains 2 phorbol-ester/DAG-type zinc fingers
Subcellular Location: Cytoplasm . Nucleus {ECO:0000269 PubMed:8855332}. Cell membrane .
Subunit: Interacts with the PDZ domain of the syntrophin SNTG1 and that of SNX27. Forms a signaling complex with RASGRP1 and HRAS (By similarity)
KEGG pathways: Glycerolipid metabolism; Glycerophospholipid metabolism; Metabolic pathways; Phosphatidylinositol signaling system
Reactome pathways: Effects of PIP2 hydrolysis; G alpha (q) signalling events; GPCR downstream signaling; Gastrin-CREB signalling pathway via PKC and MAPK; Hemostasis; Platelet activation, signaling and aggregation; Signal Transduction; Signaling by GPCR
GO function: ATP binding (IEA); NAD+ kinase activity (IEA); diacylglycerol kinase activity (IDA); enzyme inhibitor activity (IEA); lipid kinase activity (IEA); metal ion binding (IEA)
GO process: intracellular signal transduction (IEA); mitotic G1 DNA damage checkpoint (IEA); negative regulation of Ras protein signal transduction (IEA); negative regulation of mitotic cell cycle (IEA); protein kinase C-activating G-protein coupled receptor signaling pathway (IEA)
GO component: cytoplasm (IEA); lamellipodium (IEA); nucleus (IDA); plasma membrane (IEA)
Domains: ATP-NAD kinase-like domain; Ankyrin repeat; Ankyrin repeat-containing domain; Diacylglycerol kinase, accessory domain; Diacylglycerol kinase, catalytic domain; Protein kinase C-like, phorbol ester/diacylglycerol-binding domain

The entry described above is Dgkz, diacylglycerol kinase zeta (Rattus norvegicus).